Pathway: (R)-pantothenate biosynthesis
Organism: Mycolicibacterium vanbaalenii (strain DSM 7251 / JCM 13017 / BCRC 16820 / KCTC 9966 / NRRL B-24157 / PYR-1) (Mycobacterium vanbaalenii)

Class: Cofactor biosynthesis

Sub-pathway: (R)-pantoate from 3-methyl-2-oxobutanoate
Step 1 of 2: 3-methyl-2-oxobutanoate hydroxymethyltransferase, gene panB (Mvan_3602), UniProt Q9L7B2, EC 2.1.2.11
  (6R)-5,10-methylene-5,6,7,8-tetrahydrofolate + 3-methyl-2-oxobutanoate + H2O = 2-dehydropantoate + (6S)-5,6,7,8-tetrahydrofolate [RHEA:11824]
  Cofactors: Mg(2+)
  Location: Cytoplasm
  Evidence for the pathway: by sequence model

Sub-pathway: beta-alanine from L-aspartate
Step 1 of 1: Aspartate 1-decarboxylase, gene panD (Mvan_5363), UniProt A1TG34, EC 4.1.1.11
  L-aspartate + H(+) = beta-alanine + CO2 [RHEA:19497]
  Cofactors: pyruvate
  Location: Cytoplasm
  Evidence for the pathway: by sequence model

Sub-pathway: (R)-pantothenate from (R)-pantoate and beta-alanine
Step 1 of 1: Pantothenate synthetase, gene panC (Mvan_5364), UniProt A1TG35, EC 6.3.2.1
  (R)-pantoate + beta-alanine + ATP = (R)-pantothenate + AMP + diphosphate + H(+) [RHEA:10912]
  Location: Cytoplasm
  Function: Catalyzes the condensation of pantoate with beta-alanine in an ATP-dependent reaction via a pantoyl-adenylate intermediate.
  Evidence for the pathway: by sequence model
